MNXR163347: (S)-2-Methylbutanoyl Coenzyme A:Acceptor 2, 3-Oxidoreductase Valine, Leucine And Isoleucine Degradation

Reaction: ubiquinol-10 (MNXM1108515) + (2E)-2-methylbut-2-enoyl-CoA (MNXM1364002) = (2S)-2-methylbutanoyl-CoA (MNXM1364163) + ubiquinone-10 (MNXM1364539)
Mass and charge balanced.
Compounds:
- ubiquinol-10 (MNXM1108515; chebi:64183), C59H92O4, charge 0, SMILES COC1=C(O)C(C)=C(C/C=C(\C)CC/C=C(\C)CC/C=C(\C)CC/C=C(\C)CC/C=C(\C)CC/C=C(\C)CC/C=C(\C)CC/C=C(\C)CC/C=C(\C)CCC=C(C)C)C(O)=C1OC
- (2E)-2-methylbut-2-enoyl-CoA (MNXM1364002; chebi:57337), C26H38N7O17P3S, charge -4, SMILES C/C=C(\C)C(=O)SCCNC(=O)CCNC(=O)[C@H](O)C(C)(C)COP(=O)([O-])OP(=O)([O-])OC[C@H]1O[C@@H](N2C=NC3=C2N=CN=C3N)[C@H](O)[C@@H]1OP(=O)([O-])[O-]
- (2S)-2-methylbutanoyl-CoA (MNXM1364163; chebi:88166), C26H40N7O17P3S, charge -4, SMILES CC[C@H](C)C(=O)SCCNC(=O)CCNC(=O)[C@H](O)C(C)(C)COP(=O)([O-])OP(=O)([O-])OC[C@H]1O[C@@H](N2C=NC3=C2N=CN=C3N)[C@H](O)[C@@H]1OP(=O)([O-])[O-]
- ubiquinone-10 (MNXM1364539; chebi:46245), C59H90O4, charge 0, SMILES COC1=C(OC)C(=O)C(C/C=C(\C)CC/C=C(\C)CC/C=C(\C)CC/C=C(\C)CC/C=C(\C)CC/C=C(\C)CC/C=C(\C)CC/C=C(\C)CC/C=C(\C)CCC=C(C)C)=C(C)C1=O

The same reaction in each source database:
- BiGG r0603 ((S)-2-Methylbutanoyl Coenzyme A:Acceptor 2, 3-Oxidoreductase Valine, Leucine And Isoleucine Degradation): Trans-2-Methylbut-2-enoyl-CoA + Ubiquinol-10 = 2-Methylbutanoyl-CoA + Ubiquinone-10
- VMH r0603: 2-methylbutanoyl-CoA(4-) + ubiquinone-10 => 2-methylcrotonoyl-CoA(4-) + Ubiquinol-10
